potassium ferricyanide
Sus scrofa, Comparative Toxicogenomics Database, MeSH C028033

Potassium ferricyanide results in decreased activity of protein:
- NOS3 (PMID 8810647)
